ESR1 (Homo sapiens): relations recorded in NCI Pathway Interaction Database
The pairs below are inferred automatically from reactions and complexes. Any citations are for those, not for the pair itself.

ESR1 catalyses a step that follows the step catalysed by PIP5K1A [PMID 1374684, 1381348, 1652056, 2466336, 2833705, 7543144 and 158 more]; PIP5K1B [PMID 1374684, 1381348, 1652056, 2466336, 2833705, 7543144 and 161 more]; PIP5K1C [PMID 1374684, 1381348, 1652056, 2466336, 2833705, 7543144 and 161 more]; PITPNA [PMID 1652056, 7982920, 8052307, 9029085, 9307042, 9593664 and 24 more].
ESR1 catalyses a step that precedes the step catalysed by CSF2 [PMID 1652056, 7556092, 7982920, 8052307, 8643691, 9029085 and 34 more]; CSF2RA [PMID 1652056, 7556092, 7982920, 8052307, 8643691, 9029085 and 34 more]; CSF2RB [PMID 1652056, 7556092, 7982920, 8052307, 8643691, 9029085 and 34 more]; INPP5D [PMID 1374684, 1381348, 1652056, 2466336, 2833705, 7543144 and 164 more]; INPPL1 [PMID 1374684, 1381348, 1652056, 2466336, 2833705, 7543144 and 164 more]; JAK2 [PMID 1652056, 7556092, 7982920, 8052307, 8643691, 9029085 and 34 more].